Reaction: NADH + acetyl-CoA + pentanoyl-CoA + FADH2 + 3 H(+) = heptanoyl-CoA + FAD + CoA + NAD(+) + H2O
Mass and charge balanced.
Compounds:
- NADH (MNXM10; chebi:57945), C21H27N7O14P2, charge -2, SMILES NC(=O)C1=CN([C@@H]2O[C@H](COP(=O)([O-])OP(=O)([O-])OC[C@H]3O[C@@H](N4C=NC5=C4N=CN=C5N)[C@H](O)[C@@H]3O)[C@@H](O)[C@H]2O)C=CC1
- acetyl-CoA (MNXM1104266; chebi:57288), C23H34N7O17P3S, charge -4, SMILES CC(=O)SCCNC(=O)CCNC(=O)[C@H](O)C(C)(C)COP(=O)([O-])OP(=O)([O-])OC[C@H]1O[C@@H](N2C=NC3=C2N=CN=C3N)[C@H](O)[C@@H]1OP(=O)([O-])[O-]
- pentanoyl-CoA (MNXM1104372; chebi:57389), C26H40N7O17P3S, charge -4, SMILES CCCCC(=O)SCCNC(=O)CCNC(=O)[C@H](O)C(C)(C)COP(=O)([O-])OP(=O)([O-])OC[C@H]1O[C@@H](N2C=NC3=C2N=CN=C3N)[C@H](O)[C@@H]1OP(=O)([O-])[O-]
- FADH2 (MNXM1105762; chebi:58307), C27H33N9O15P2, charge -2, SMILES CC1=CC2=C(C=C1C)N(C[C@H](O)[C@H](O)[C@H](O)COP(=O)([O-])OP(=O)([O-])OC[C@H]1O[C@@H](N3C=NC4=C3N=CN=C4N)[C@H](O)[C@@H]1O)C1=C(N2)C(=O)NC(=O)N1
- H(+) (MNXM1; mnx:PROTON), H, charge 1, SMILES [H+]
- heptanoyl-CoA (MNXM1104615; chebi:78811), C28H44N7O17P3S, charge -4, SMILES CCCCCCC(=O)SCCNC(=O)CCNC(=O)[C@H](O)C(C)(C)COP(=O)([O-])OP(=O)([O-])OC[C@H]1O[C@@H](N2C=NC3=C2N=CN=C3N)[C@H](O)[C@@H]1OP(=O)([O-])[O-]
- FAD (MNXM1364149; chebi:57692), C27H33N9O15P2, charge 0, SMILES CC1=CC2=C(C=C1C)N(C[C@H](O)[C@H](O)[C@H](O)COP(=O)(O)OP(=O)(O)OC[C@H]1O[C@@H](N3C=NC4=C3N=CN=C4N)[C@H](O)[C@@H]1O)C1=NC(=O)NC(=O)C1=N2
- CoA (MNXM727276; chebi:57287), C21H32N7O16P3S, charge -4, SMILES CC(C)(COP(=O)([O-])OP(=O)([O-])OC[C@H]1O[C@@H](N2C=NC3=C2N=CN=C3N)[C@H](O)[C@@H]1OP(=O)([O-])[O-])[C@@H](O)C(=O)NCCC(=O)NCCS
- NAD(+) (MNXM8; chebi:57540), C21H26N7O14P2, charge -1, SMILES NC(=O)C1=CC=C[N+]([C@@H]2O[C@H](COP(=O)([O-])OP(=O)([O-])OC[C@H]3O[C@@H](N4C=NC5=C4N=CN=C5N)[C@H](O)[C@@H]3O)[C@@H](O)[C@H]2O)=C1
- H2O (WATER; mnx:WATER), H2O, charge 0, SMILES [H]O[H]

The same reaction in each source database:
- BiGG: Acetyl-CoA + Flavin adenine dinucleotide reduced + H+ + Nicotinamide adenine dinucleotide - reduced + Pentanoyl Coenzyme A = Coenzyme A + Flavin adenine dinucleotide oxidized + H2O H2O + Nicotinamide adenine dinucleotide + Heptanoyl Coenzyme A
- VMH: Water + Nicotinamide adenine dinucleotide + Coenzyme A + Flavin adenine dinucleotide oxidized + heptanoylcoa => h + Nicotinamide adenine dinucleotide - reduced + Acetyl-CoA + Flavin adenine dinucleotide reduced + pentanoylcoa

Names: Fatty Acid Beta Oxidation (C7->C5), Mitochondrial

Source identifiers: BiGG FAOXC7C5m, VMH FAOXC7C5m
MetaNetX MNXR157409
